Kinetic measurements of one enzymatic reaction
Homo sapiens: dipeptidyl-peptidase IV (EC 3.4.14.5), DPP4 (P27487). Source: Molecular characterization of dipeptidyl peptidase activity in serum: soluble CD26/dipeptidyl peptidase IV is responsible for the release of X-Pro dipeptides (PMID 10951221).
  - forward direction; tissue serum; inhibited by Zn2+
  - forward direction; tissue prostate fluid; inhibited by Zn2+
  - forward direction; tissue T-lymphocyte; inhibited by Zn2+
  - forward direction; tissue serum; inhibited by Di{4-[(ethoxycarbonyl)methylaminocarbonyl]phenyl} 1-((S)-prolyl)pyrrolidine-2(R,S)-phosphonate
  - forward direction; tissue prostate fluid; inhibited by Di{4-[(ethoxycarbonyl)methylaminocarbonyl]phenyl} 1-((S)-prolyl)pyrrolidine-2(R,S)-phosphonate
  - forward direction; tissue T-lymphocyte; inhibited by Di{4-[(ethoxycarbonyl)methylaminocarbonyl]phenyl} 1-((S)-prolyl)pyrrolidine-2(R,S)-phosphonate
  - forward direction; tissue serum; inhibited by N-Isoleucyl-3-fluoro-pyrrolidine
  - forward direction; tissue prostate fluid; inhibited by N-Isoleucyl-3-fluoro-pyrrolidine
  - forward direction; tissue T-lymphocyte; inhibited by N-Isoleucyl-3-fluoro-pyrrolidine
Homo sapiens: dipeptidyl-peptidase IV (EC 3.4.14.5), DPP4 (P27487). Source: Cloning, expression and chromosomal localization of a novel human dipeptidyl peptidase (DPP) IV homolog, DPP8 (PMID 11012666).
  - forward direction; tissue peripheral blood monocyte; rate law Michaelis-Menten; recombinant; pH 7.4, 37 °C; concentration(Gly-Pro-4-Nitroanilide) 0 to 0.006 M, Km(Gly-Pro-4-Nitroanilide) 0.000347 ± 8.8e-05 M
Homo sapiens: dipeptidyl-peptidase IV (EC 3.4.14.5), DPP4 (P27487). Source: Purification and characterization of human prolyl dipeptidase DPP8 in Sf9 insect cells (PMID 15039077).
  - forward direction; tissue semen; rate law Michaelis-Menten; pH 7.5, 25 °C; Km(Gly-Pro-4-Nitroanilide) 7.7e-05 M, concentration(unknown compound) 1e-08 M, kcat 60 s^-1, kcat/Km(Gly-Pro-4-Nitroanilide) 7.8e+05 M^-1 s^-1, concentration(Gly-Pro-4-Nitroanilide) 5e-05 to 0.0005 M
Homo sapiens: dipeptidyl-peptidase IV (EC 3.4.14.5), DPP4 (P27487). Source: Tyrosine 547 constitutes an essential part of the catalytic mechanism of dipeptidyl peptidase IV (PMID 15175333).
  - forward direction; rate law Michaelis-Menten; recombinant; pH 7.4, 22 °C; concentration(Gly-Pro-4-Nitroanilide) 0 to 0.0025 M, kcat 2.79e+05 ± 2.95e+04 s^-1, kcat/Km(Gly-Pro-4-Nitroanilide) 1.95e+08 M^-1 s^-1, Km(Gly-Pro-4-Nitroanilide) 0.00143 ± 0.00023 M, Vmax 0.0033 ± 0.00035 mol s^-1 g^-1
  - forward direction
Homo sapiens: dipeptidyl-peptidase IV (EC 3.4.14.5), DPP8 (Q6V1X1). Source: Cloning, expression and chromosomal localization of a novel human dipeptidyl peptidase (DPP) IV homolog, DPP8 (PMID 11012666).
  - forward direction; tissue peripheral blood monocyte; rate law Michaelis-Menten; recombinant; pH 7.4, 37 °C; Km(Gly-Pro-4-Nitroanilide) 0.000467 ± 6.4e-05 M, concentration(Gly-Pro-4-Nitroanilide) 0 to 0.006 M
Homo sapiens: dipeptidyl-peptidase IV (EC 3.4.14.5), DPP8 (Q6V1X1). Source: Purification and characterization of human prolyl dipeptidase DPP8 in Sf9 insect cells (PMID 15039077).
  - forward direction; tissue liver; rate law Michaelis-Menten; recombinant; pH 7.5, 25 °C; concentration(unknown compound) 1e-08 M, specific enz. activity 0.0006333 mol s^-1 g^-1, concentration(Gly-Pro-4-Nitroanilide) 0.00025 to 0.0025 M, Km(Gly-Pro-4-Nitroanilide) 0.00048 M, kcat/Km(Gly-Pro-4-Nitroanilide) 1.3e+05 M^-1 s^-1, kcat 62 s^-1
Lactococcus lactis subsp. cremoris: dipeptidyl-peptidase IV (EC 3.4.14.5). Source: Catalytic properties of X-prolyl dipeptidyl aminopeptidase from Lactococcus lactis subsp. cremoris nTR (PMID 1369485).
  - forward direction; rate law Michaelis-Menten; pH 8, 37 °C; concentration(unknown compound) 3e-05 M, kcat 178 s^-1, concentration(Gly-Pro-4-Nitroanilide) 5e-05 to 0.0005 M, kcat/Km(Gly-Pro-4-Nitroanilide) 2.6e+06 M^-1 s^-1, Km(Gly-Pro-4-Nitroanilide) 6.9e-05 M
  - forward direction; inhibited by Pro-Ala; rate law Competitive inhibition; pH 8, 37 °C; concentration(Pro-Ala) 5e-05 to 0.0008 M, concentration(Gly-Pro-4-Nitroanilide) 0.002 M, Ki(Pro-Ala) 0.000103 M
  - forward direction; inhibited by Pro-Gly; rate law Competitive inhibition; pH 8, 37 °C; concentration(Pro-Gly) 5e-05 to 0.0008 M, Ki(Pro-Gly) 0.000112 M, concentration(Gly-Pro-4-Nitroanilide) 0.002 M
  - forward direction; inhibited by Pro-Ile; rate law Competitive inhibition; pH 8, 37 °C; concentration(Pro-Ile) 5e-05 to 0.0008 M, concentration(Gly-Pro-4-Nitroanilide) 0.002 M, Ki(Pro-Ile) 0.000105 M
  - forward direction; inhibited by Pro-Leu; rate law Competitive inhibition; pH 8, 37 °C; concentration(Pro-Leu) 5e-05 to 0.0008 M, Ki(Pro-Leu) 0.000102 M, concentration(Gly-Pro-4-Nitroanilide) 0.002 M
  - forward direction; inhibited by Pro-Met; rate law Competitive inhibition; pH 8, 37 °C; Ki(Pro-Met) 0.000102 M, concentration(Gly-Pro-4-Nitroanilide) 0.002 M, concentration(Pro-Met) 5e-05 to 0.0008 M
  - forward direction; inhibited by Pro-Phe; rate law Competitive inhibition; pH 8, 37 °C; Ki(Pro-Phe) 8.56e-05 M, concentration(Pro-Phe) 5e-05 to 0.0008 M, concentration(Gly-Pro-4-Nitroanilide) 0.002 M
  - forward direction; inhibited by Ala-Pro; rate law Competitive inhibition; pH 8, 37 °C; concentration(Ala-Pro) 5e-05 to 0.0008 M, concentration(Gly-Pro-4-Nitroanilide) 0.002 M, Ki(Ala-Pro) 7.67e-05 M
  - forward direction; rate law Competitive product inhibition; pH 8, 37 °C; Ki(Gly-Pro) 7.49e-05 M, concentration(Gly-Pro-4-Nitroanilide) 0.002 M, concentration(Gly-Pro) 5e-05 to 0.0008 M
  - forward direction; inhibited by Leu-Pro; rate law Competitive inhibition; pH 8, 37 °C; concentration(Leu-Pro) 5e-05 to 0.0008 M, concentration(Gly-Pro-4-Nitroanilide) 0.002 M, Ki(Leu-Pro) 8.48e-05 M
  - forward direction; inhibited by Phe-Pro; rate law Competitive inhibition; pH 8, 37 °C; concentration(Gly-Pro-4-Nitroanilide) 0.002 M, concentration(Phe-Pro) 5e-05 to 0.0008 M, Ki(Phe-Pro) 1.32e-05 M
  - forward direction; inhibited by Tyr-Pro; rate law Competitive inhibition; pH 8, 37 °C; concentration(Gly-Pro-4-Nitroanilide) 0.002 M, Ki(Tyr-Pro) 8.53e-05 M, concentration(Tyr-Pro) 5e-05 to 0.0008 M
  - forward direction; inhibited by Ala-Ala; rate law Competitive inhibition; pH 8, 37 °C; concentration(Ala-Ala) 5e-05 to 0.0008 M, Ki(Ala-Ala) 0.000378 M, concentration(Gly-Pro-4-Nitroanilide) 0.002 M
  - forward direction; inhibited by Gly-Ala; rate law Competitive inhibition; pH 8, 37 °C; concentration(Gly-Pro-4-Nitroanilide) 0.002 M, Ki(Gly-Ala) 0.000599 M, concentration(Gly-Ala) 5e-05 to 0.0008 M
  - forward direction; inhibited by Leu-Ala; rate law Competitive inhibition; pH 8, 37 °C; concentration(Leu-Ala) 5e-05 to 0.0008 M, concentration(Gly-Pro-4-Nitroanilide) 0.002 M, Ki(Leu-Ala) 0.000773 M
Streptococcus gordonii: Xaa-Pro dipeptidyl-peptidase (EC 3.4.14.11), pepX (Q93M42). Source: Novel extracellular x-prolyl dipeptidyl-peptidase (DPP) from Streptococcus gordonii FSS2: an emerging subfamily of viridans Streptococcal x-prolyl DPPs (PMID 11500422).
  - reverse direction; cofactor Ca2+; rate law Michaelis-Menten; pH 7.8, 37 °C; concentration(unknown compound) 2e-09 M, concentration(Ca2+) 0.001 M, Km(Gly-Pro-4-Nitroanilide) 0.000378 M, Vmax 2.533e-07 mol/s, concentration(Gly-Pro-4-Nitroanilide) 2e-05 to 0.01 M

Reaction: H2O + Gly-Pro-4-Nitroanilide <-> 4-Nitroaniline + Gly-Pro (SABIO-RK)